Category: MYST (SAS/MOZ)
Organism: Homo sapiens
Source: UniProt family, family

Members (5):
- KAT5, KAT6A, KAT6B, KAT7, KAT8